Slc3a1 (MGI:MGI:1195264)
GO-CAM causal activity model. Organism: Mus musculus.

Annotated activities:
- Slc3a1 has protein binding; input Slc7a15 [physical interaction: PMID 15757906]
Other statements:
- Slc3a1 (located in mitochondrial inner membrane) [high throughput direct assay: PMID 12865426]